MNXR166597: reaction in the MetaNetX namespace

Reaction: alpha-maltohexaose + beta-D-glucose = alpha-maltopentaose + beta-maltose
Mass and charge balanced.
Compounds:
- alpha-maltohexaose (MNXM1093344; chebi:61953), C36H62O31, charge 0, SMILES OC[C@H]1O[C@H](O[C@H]2[C@H](O)[C@@H](O)[C@@H](O[C@H]3[C@H](O)[C@@H](O)[C@@H](O[C@H]4[C@H](O)[C@@H](O)[C@@H](O[C@H]5[C@H](O)[C@@H](O)[C@@H](O[C@H]6[C@H](O)[C@@H](O)[C@@H](O)O[C@@H]6CO)O[C@@H]5CO)O[C@@H]4CO)O[C@@H]3CO)O[C@@H]2CO)[C@H](O)[C@@H](O)[C@@H]1O
- beta-D-glucose (MNXM1364060; chebi:15903), C6H12O6, charge 0, SMILES OC[C@H]1O[C@@H](O)[C@H](O)[C@@H](O)[C@@H]1O
- alpha-maltopentaose (MNXM1104039; chebi:61952), C30H52O26, charge 0, SMILES OC[C@H]1O[C@H](O[C@H]2[C@H](O)[C@@H](O)[C@@H](O[C@H]3[C@H](O)[C@@H](O)[C@@H](O[C@H]4[C@H](O)[C@@H](O)[C@@H](O[C@H]5[C@H](O)[C@@H](O)[C@@H](O)O[C@@H]5CO)O[C@@H]4CO)O[C@@H]3CO)O[C@@H]2CO)[C@H](O)[C@@H](O)[C@@H]1O
- beta-maltose (MNXM1106001; chebi:18147), C12H22O11, charge 0, SMILES OC[C@H]1O[C@H](O[C@H]2[C@H](O)[C@@H](O)[C@H](O)O[C@@H]2CO)[C@H](O)[C@@H](O)[C@@H]1O

The same reaction in each source database:
- Rhea 29623: alpha-maltopentaose + beta-maltose = alpha-maltohexaose + beta-D-glucose
